conserved hypothetical protein (PA3235); also called yjcH

Organism: Pseudomonas aeruginosa PAO1
Location: Cytoplasmic Membrane